Ethyl Biscoumacetate
Rattus norvegicus, Comparative Toxicogenomics Database, MeSH D005017

Ethyl Biscoumacetate results in decreased expression of protein:
- F10 (PMID 6768192)

Interactions in context:
- Vitamin K 3 inhibits the reaction [Ethyl Biscoumacetate results in decreased expression of F10 protein] (PMID 6768192)
